apabetalone
Homo sapiens, Comparative Toxicogenomics Database, MeSH C000628794

Apabetalone results in decreased expression of protein:
- BRD4, CCND1 (PMID 35472745)

Apabetalone results in increased expression of protein:
- APOA1 (PMID 25278768)

Interactions in context:
- [apabetalone co-treated with OSI 027] results in decreased expression of and results in decreased phosphorylation of BRD4 protein (PMID 35472745)
- [apabetalone co-treated with OSI 027] results in decreased expression of CCND1 protein (PMID 35472745)
- [apabetalone co-treated with OSI 027] results in decreased expression of and results in decreased phosphorylation of EIF4EBP1 protein (PMID 35472745)
- [apabetalone co-treated with OSI 027] results in increased phosphorylation of MLKL protein (PMID 35472745)
- [apabetalone co-treated with OSI 027] results in decreased expression of and results in decreased phosphorylation of MTOR protein (PMID 35472745)
- [apabetalone co-treated with OSI 027] results in decreased phosphorylation of MTOR protein (PMID 35472745)
- [apabetalone co-treated with OSI 027] results in increased phosphorylation of RIPK3 protein (PMID 35472745)
- [apabetalone co-treated with OSI 027] results in decreased expression of and results in decreased phosphorylation of RPS6KB1 protein (PMID 35472745)

Effects on cell and tissue processes:
- apabetalone results in decreased ATP biosynthetic process, in Hepatocytes, Cells, Cultured (PMID 25278768)
- [apabetalone co-treated with OSI 027] affects ATP metabolic process, in Muscles, Cell Line, Tumor (PMID 35472745)
- [[apabetalone co-treated with OSI 027] affects ATP metabolic process] which results in decreased abundance of Adenosine Triphosphate, in Muscles, Cell Line, Tumor (PMID 35472745)
- [apabetalone co-treated with OSI 027] results in decreased cell population proliferation, in Muscles, Cell Line, Tumor (PMID 35472745)
- [apabetalone co-treated with PP242] results in decreased cell population proliferation, in Muscles, Cell Line, Tumor (PMID 35472745)
- apabetalone promotes the reaction [OSI 027 results in decreased cell population proliferation], in Muscles, Cell Line, Tumor, Spheroids, Cellular (PMID 35472745)
- apabetalone results in decreased cell population proliferation, in Muscles, Cell Line, Tumor (PMID 35472745)
- apabetalone results in decreased cell population proliferation, in Muscles, Cell Line, Tumor, Spheroids, Cellular (PMID 35472745)
- apabetalone promotes the reaction [OSI 027 results in decreased cellular metabolic process], in Muscles, Cell Line, Tumor (PMID 35472745)
- apabetalone promotes the reaction [PP242 results in decreased cellular metabolic process], in Muscles, Cell Line, Tumor (PMID 35472745)
- apabetalone results in decreased cellular metabolic process, in Muscles, Cell Line, Tumor (PMID 35472745)
- apabetalone affects histone binding, in Muscles, Cell Line, Tumor (PMID 35472745)
- [apabetalone affects histone binding] which binds to EIF4EBP1 5' UTR, in Muscles, Cell Line, Tumor (PMID 35472745)
- [apabetalone affects histone binding] which binds to KLK2 enhancer, in Muscles, Cell Line, Tumor (PMID 35472745)
- [apabetalone affects histone binding] which binds to KLK3 enhancer, in Muscles, Cell Line, Tumor (PMID 35472745)
- [apabetalone affects histone binding] which binds to MTOR 5' UTR, in Muscles, Cell Line, Tumor (PMID 35472745)
- [apabetalone co-treated with OSI 027] affects histone binding, in Muscles, Cell Line, Tumor (PMID 35472745)
- [[apabetalone co-treated with OSI 027] affects histone binding] which binds to CCND1 5' UTR, in Muscles, Cell Line, Tumor (PMID 35472745)
- [[apabetalone co-treated with OSI 027] affects histone binding] which binds to EIF4EBP1 5' UTR, in Muscles, Cell Line, Tumor (PMID 35472745)
- [[apabetalone co-treated with OSI 027] affects histone binding] which binds to KLK2 enhancer, in Muscles, Cell Line, Tumor (PMID 35472745)
- [[apabetalone co-treated with OSI 027] affects histone binding] which binds to KLK3 enhancer, in Muscles, Cell Line, Tumor (PMID 35472745)
- [[apabetalone co-treated with OSI 027] affects histone binding] which binds to MTOR 5' UTR, in Muscles, Cell Line, Tumor (PMID 35472745)
- apabetalone results in decreased histone H3-K27 acetylation, in Muscles, Cell Line, Tumor (PMID 35472745)
- [apabetalone results in decreased protein acetylation] which results in decreased histone H3-K27 acetylation, in Muscles, Cell Line, Tumor (PMID 35472745)
- apabetalone results in decreased histone H3-K9 acetylation, in Muscles, Cell Line, Tumor (PMID 35472745)
- [apabetalone results in decreased protein acetylation] which results in decreased histone H3-K9 acetylation, in Muscles, Cell Line, Tumor (PMID 35472745)
- apabetalone results in decreased histone H4-K8 acetylation, in Muscles, Cell Line, Tumor (PMID 35472745)
- [apabetalone results in decreased protein acetylation] which results in decreased histone H4-K8 acetylation, in Muscles, Cell Line, Tumor (PMID 35472745)
- apabetalone results in decreased protein acetylation, in Muscles, Cell Line, Tumor (PMID 35472745)
- apabetalone affects regulation of mitochondrial membrane potential, in Cell Line, Tumor (PMID 25278768)
